Blood group A antigen type 4 (Globo-A) biosynthesis
KEGG network element N01682, Homo sapiens
Type: Reference

Definition
TypeIVH(Globo-H) -- ABO*A -> TypeIVA(Globo-A)

Steps
Step 1: TypeIVH(Globo-H) (Globo-H) is converted or moved to TypeIVA(Globo-A) (Globo-A) by ABO*A (ABO*).

Variants
28v1 (ABO*A)  ABO A allele

Metabolites
Globo-H (G00099)
Globo-A (G00474)

Genes
ABO; ABO, alpha 1-3-N-acetylgalactosaminyltransferase and alpha 1-3-galactosyltransferase (GeneID 28)

Network maps
Blood group carbohydrate antigen biosynthesis (nt06035)

Pathways
Glycosphingolipid biosynthesis - globo and isoglobo series (hsa00603)

References
Clausen H et al. Novel blood group H glycolipid antigens exclusively expressed in blood group A and AB erythrocytes (type 3 chain H). II. Differential conversion of different H  substrates by A1 and A2 enzymes, and type 3 chain H expression in relation to  secretor status. J Biol Chem 261:1388-92 (1986) PMID:3944092
